# References for The Transmembrane 127 (TMEM127) Family (TC 9.B.419)

Bausch, B., F. Schiavi, Y. Ni, J. Welander, A. Patocs, J. Ngeow, U. Wellner, A. Malinoc, E. Taschin, G. Barbon, V. Lanza, P. Söderkvist, A. Stenman, C. Larsson, F. Svahn, J.L. Chen, J. Marquard, M. Fraenkel, M.A. Walter, M. Peczkowska, A. Prejbisz, B. Jarzab, K. Hasse-Lazar, S. Petersenn, L.C. Moeller, A. Meyer, N. Reisch, A. Trupka, C. Brase, M. Galiano, S.F. Preuss, P. Kwok, N. Lendvai, G. Berisha, &.#.2.1.4.;. Makay, C.C. Boedeker, G. Weryha, K. Racz, A. Januszewicz, M.K. Walz, O. Gimm, G. Opocher, C. Eng, H.P.H. Neumann, and. (2017). Clinical Characterization of the Pheochromocytoma and Paraganglioma Susceptibility Genes SDHA, TMEM127, MAX, and SDHAF2 for Gene-Informed Prevention. JAMA Oncol 3: 1204-1212.
Flores, S.K., Y. Deng, Z. Cheng, X. Zhang, S. Tao, A. Saliba, I. Chu, N. Burnichon, A.P. Gimenez-Roqueplo, E. Wang, R.C.T. Aguiar, and P.L.M. Dahia. (2020). Functional Characterization of TMEM127 Variants Reveals Novel Insights into Its Membrane Topology and Trafficking. J Clin Endocrinol Metab 105:.